Relations between molecules in a Homo sapiens pathway from INOH.
Pathway Commons derived these pairs by rule from the database's reactions. Any PMIDs belong to those reactions, and may not test the pair. Where INOH names a whole class, such as kinases, every member is listed, tested or not.

MAP2K1 changes the state of MAPK1 [PMID 1330321, 1381507, 3287375, 7559390, 7651428, 7898932 and 983 more]; MAPK3 [PMID 1330321, 1381507, 1835084, 3287375, 7535768, 7559390 and 1109 more].
MAP2K2 changes the state of MAPK10 [PMID 11094261, 11460167, 12217523, 12461567, 12620219, 14665666 and 2 more]; MAPK1 [PMID 1330321, 1381507, 3287375, 7559390, 7651428, 7898932 and 154 more]; MAPK3 [PMID 1330321, 1381507, 1835084, 3287375, 7535768, 7559390 and 1099 more].
Each of MAP2K1, MAP2K2 controls phosphorylation of MAPK10, MAPK8, MAPK9 [PMID 11094261, 11460167, 12217523, 12461567, 12620219, 14665666 and 2 more].

Genes (7): MAP2K1, MAP2K2, MAPK1, MAPK10, MAPK3, MAPK8, MAPK9

Pathway: ERK cascade ( CD4 T cell receptor signaling (ERK cascade) )